Polysulfide
KEGG compound C19692
Also called: (Sulfide)n; Polysulfane

Properties:
* Formula: H2Sn
* Exact mass: 121.9179
* Mol weight: 120.73

Reactions:
* n Hydrogen sulfide + n Quinone <=> Polysulfide + n Hydroquinone (R10152, EC 1.8.5.4)
* Hydrogen + Polysulfide(n) <=> Hydrogen sulfide + Polysulfide(n-1) (R10390, EC 1.12.98.4)
* Hydrogen sulfide + Polysulfide(n) + NADP+ <=> Polysulfide(n+1) + NADPH + H+ (R10512, EC 1.8.1.19)

Pathways:
* Sulfur metabolism (map00920)
* Microbial metabolism in diverse environments (map01120)

Cross-references:
* PubChem: 135626160
* PDB-CCD: S3H[PDBj]
